RHEA:65500: 3-amino-5-[(4-hydroxyphenyl)methyl]-4,4-dimethylpyrrolidin-2-one synthase

Enzyme classification: EC 4.1.99.26, 3-amino-5-[(4-hydroxyphenyl)methyl]-4,4-dimethylpyrrolidin-2-one synthase
Equation: [mycofactocin precursor peptide]-C-terminal glycyl-N-{[2-(4-hydroxyphenyl)ethenyl]-3-methylbutanamide} + AH2 + S-adenosyl-L-methionine = [mycofactocin precursor peptide]-C-terminal glycyl-N-{5-[(4-hydroxyphenyl)methyl]-4,4-dimethyl-2-oxopyrrolidin-3-yl}acetamide + 5'-deoxyadenosine + L-methionine + A + H(+)
Participants:
- [mycofactocin precursor peptide]-C-terminal glycyl-N-{[2-(4-hydroxyphenyl)ethenyl]-3-methylbutanamide}: GENERIC:16816; reactive part C-terminal Gly-N-{[(E)-2-(4-hydroxyphenyl)ethenyl]-3-methylbutanamide} residue (CHEBI:156517)
- AH2 [hydrogen donor]: CHEBI:17499; formula H2R, charge 0; SMILES [H]*[H]
- S-adenosyl-L-methionine [S-adenosyl-L-methionine zwitterion]: CHEBI:59789; formula C15H23N6O5S, charge 1; SMILES C[S+](CC[C@H]([NH3+])C(=O)[O-])C[C@H]1O[C@@H](n2cnc3c(N)ncnc32)[C@H](O)[C@@H]1O
- [mycofactocin precursor peptide]-C-terminal glycyl-N-{5-[(4-hydroxyphenyl)methyl]-4,4-dimethyl-2-oxopyrrolidin-3-yl}acetamide: GENERIC:16818; reactive part C-terminal glycyl-N-{5-[(4-hydroxyphenyl)methyl]-4,4-dimethyl-2-oxopyrrolidin-3-yl}acetamide residue (CHEBI:156518)
- 5'-deoxyadenosine: CHEBI:17319; formula C10H13N5O3, charge 0; SMILES C[C@H]1O[C@@H](n2cnc3c(N)ncnc32)[C@H](O)[C@@H]1O
- L-methionine [L-methionine zwitterion]: CHEBI:57844; formula C5H11NO2S, charge 0; SMILES CSCC[C@H]([NH3+])C(=O)[O-]
- A [hydrogen acceptor]: CHEBI:13193; formula R, charge 0; SMILES *
- H(+) [hydron]: CHEBI:15378; formula H, charge 1; SMILES [H+]
Reaction SMILES (left to right): *NCC(=O)N[C@H](C(=O)NC([H])=CC1=CC=C(O)C=C1)C(C)C.[H]*[H].C[S+](CC[C@H]([NH3+])C(=O)[O-])C[C@H]1O[C@@H](N2C=NC3=C2N=CN=C3N)[C@H](O)[C@@H]1O>>*NCC(=O)NC1C(=O)NC(CC2=CC=C(O)C=C2)C1(C)C.C[C@H]1O[C@@H](N2C=NC3=C(N)N=CN=C32)[C@H](O)[C@@H]1O.CSCC[C@H]([NH3+])C(=O)[O-].*.[H+]
Status: approved, chemically balanced.
Cross-references: MetaCyc RXN-21241; KEGG R12750

Enzymes curated in Swiss-Prot (4 proteins, 4 organisms):
- Mycobacterium ulcerans (strain Agy99): mftC, Mycofactocin maturase MftC (A0PM49; experimental; PMID:28634235)
- Mycobacterium tuberculosis (strain ATCC 25618 / H37Rv): mftC, Mycofactocin maturase MftC (P9WJ79; by similarity)
- Mycobacterium tuberculosis (strain CDC 1551 / Oshkosh): mftC, Mycofactocin maturase MftC (P9WJ78; by similarity)
- Mycolicibacterium smegmatis (strain ATCC 700084 / mc(2)155) (Mycobacterium smegmatis): mftC, Mycofactocin maturase MftC (A0QSB8; by similarity)

Literature: PMID:28634235, PMID:30628436
